2,4-Dichlorobenzoyl-CoA (cpd04072) in ModelSEED biochemistry

formula C28H34Cl2N7O17P3S, charge -4, mass 936.0; SMILES CC(C)(COP(=O)([O-])OP(=O)([O-])OC[C@H]1O[C@@H](n2cnc3c(N)ncnc32)[C@H](O)[C@@H]1OP(=O)([O-])[O-])[C@@H](O)C(=O)NCCC(=O)NCCSC(=O)c1ccc(Cl)cc1Cl; InChIKey MBVYUVNTXZVQRL-TYHXJLICSA-J

Synonyms: 2,4-dichlorobenzoyl-CoA tetraanion; 2,4-dichlorobenzoyl-coenzyme A(4-); 3'-phosphonatoadenosine 5'-{3-[(3R)-4-{[3-({2-[(2,4-dichlorobenzoyl)sulfanyl]ethyl}amino)-3-oxopropyl]amino}-3-hydroxy-2,2-dimethyl-4-oxobutyl] diphosphate}

KEGG C06671; MetaCyc 24-DICHLOROBENZOYL-COA; ChEBI 57329

Formed in:
- NADP + Cl- + 4-Chlorobenzoyl-CoA <=> NADPH + 2,4-Dichlorobenzoyl-CoA (rxn03588, EC 1.21.1.2, 1.3.1.63)
- ATP + CoA + 2,4-Dichlorobenzoate <=> PPi + AMP + 2,4-Dichlorobenzoyl-CoA (rxn03751, EC 6.2.1.-)